Regulon: DicD regulon
Species: Escherichia coli K-12 MG1655
Database: RegulonDB 14.5
Encoded by: dicD
Also called: YjdC; DicD; DicD, YjdC
Active forms: DicD
Regulator type: transcription factor
Targets: 3 genes (0 activated, 3 repressed, 0 both)
Site symmetry: inverted-repeat

Regulated transcription units and genes:
- dicA: dicA, DNA-binding transcriptional dual regulator DicA
    repressor; weak evidence (chip-pcr evidence used in manual assertion; quantitative reverse transcription polymerase chain reaction evidence; inferred from genetic interaction). PMID 35835781
- dicB: dicB, Qin prophage; cell division inhibition protein DicB
    repressor; weak evidence (chip-pcr evidence used in manual assertion; quantitative reverse transcription polymerase chain reaction evidence; inferred from genetic interaction). PMID 35835781
- dicC: dicC, Qin prophage; putative DNA-binding transcriptional regulator DicC
    repressor; weak evidence (chip-pcr evidence used in manual assertion; quantitative reverse transcription polymerase chain reaction evidence). PMID 35835781
